Intersection of the MtAAS and CaAAS enzymes and the proposed tryptophan dependent indole-3-pyruvic acid auxin biosynthetic pathway
Diverse functional evolution of serine decarboxylases: identification of two novel acetaldehyde synthases that uses hydrophobic amino acids as substrates. Michael P Torrens-Spence, et al. BMC Plant Biol. 2014;14:247. PMC4177580, F4
